glutamate synthesis in an organism that the file does not name
Subsystem of OptFlux repository model iJK849, a genome-scale metabolic model of an organism that the file does not name. It holds 1 reaction.

1. glutamate synthase (ferredoxin) (GOGAT_FD_P)
   gln + oxoglut + 2 rfdx -> 2 glu + 2 ofdx  (compartment p)